Possible Homo sapiens genes, matched automatically to the figure's text: TXN, CBS, CTH
Possible Mus musculus genes, matched automatically to the figure's text: Cbs, Cth, hs, H2-S

Caption: Acquisition of cysteine from extracellular cystine through xCT and de novo production of cysteine through the transsulfuration pathway. (Left) Extracellular cystine is transported into the cell through xCT while glutamate is exported. Thioredoxin or glutathione reduce cystine to cysteine, which is subsequently used for the synthesis of proteins, glutathione, and other sulfur-containing molecules. (Right) The de novo cysteine synthesis pathway (transsulfuration) requires the sulfur group from methionine. In the methionine cycle, methionine is adenosylated to produce SAM. SAM donates a methyl group to a methyl acceptor (protein, RNA, or DNA) to generate SAH. SAH hydrolase (not shown) generates Hcy from SAH. Hcy can regenerate methionine by accepting a methyl group from betaine or 5-MTHF from the folate cycle. Hcy can alternatively exit the methionine cycle via its condensation with serine by CBS in the first step of the transsulfuration pathway to produce Cth. Cth is subsequently hydrolyzed by CSE to ammonia (not shown), α-ketobutyrate (not shown), and cysteine. 5-MTHF: 5-tetramethylhydrofolate, 5-THF: 5-tetrahydrofolate, Cth: cystathionine, CBS: cystathionine β-synthase, CSE: cystathionine γ-lyase, CysSH: cysteine, CysSSCys: cystine, DMG: dimethylglycine, GSH: glutathione, Hcy: homocysteine, Met: methionine, SAH: S-adenosylhomocysteine, SAM: S-adenosylmethionine, TXN: thioredoxin.
Paper: The Non-Essential Amino Acid Cysteine Becomes Essential for Tumor Proliferation and Survival. Joseph A. Combs, et al. Cancers (Basel). 2019 May;11(5):678. PMC6562400, F1
Pathway figure: Acquisition of cysteine from extracellular cystine through xCT and de novo production of cysteine through the transsulfuration pathway
